Reaction: UTP + FMNH2 + 2 H(+) = FMN + dUTP + H2O
Mass and charge balanced.
Compounds:
- UTP (MNXM1101474; chebi:46398), C9H11N2O15P3, charge -4, SMILES O=C1C=CN([C@@H]2O[C@H](COP(=O)([O-])OP(=O)([O-])OP(=O)([O-])[O-])[C@@H](O)[C@H]2O)C(=O)N1
- FMNH2 (MNXM1107623; chebi:57618), C17H21N4O9P, charge -2, SMILES CC1=C(C)C=C2C(=C1)NC1=C(NC(=O)NC1=O)N2C[C@H](O)[C@H](O)[C@H](O)COP(=O)([O-])[O-]
- H(+) (MNXM1; mnx:PROTON), H, charge 1, SMILES [H+]
- FMN (MNXM1364147; chebi:17621), C17H21N4O9P, charge 0, SMILES CC1=C(C)C=C2C(=C1)N=C1C(=O)NC(=O)N=C1N2C[C@H](O)[C@H](O)[C@H](O)COP(=O)(O)O
- dUTP (MNXM452; chebi:61555), C9H11N2O14P3, charge -4, SMILES O=C1C=CN([C@H]2C[C@H](O)[C@@H](COP(=O)([O-])OP(=O)([O-])OP(=O)([O-])[O-])O2)C(=O)N1
- H2O (WATER; mnx:WATER), H2O, charge 0, SMILES [H]O[H]

The same reaction in each source database:
- BiGG: DUTP C9H11N2O14P3 + FMN C17H19N4O9P + H2O H2O = Reduced FMN + UTP C9H11N2O15P3

Names: RNTR4 2

Source identifiers: BiGG RNTR4_2
MetaNetX MNXR162604
